Peptidoglycan biosynthesis in Chlamydia pneumoniae (Chlamydophila pneumoniae)

Class: Cell wall biogenesis

Member: Phospho-N-acetylmuramoyl-pentapeptide-transferase, gene mraY (CPn_0900), UniProt Q9Z706, EC 2.7.8.13
  UDP-N-acetyl-alpha-D-muramoyl-L-alanyl-gamma-D-glutamyl-meso-2,6-diaminopimeloyl-D-alanyl-D-alanine + di-trans,octa-cis-undecaprenyl phosphate = di-trans,octa-cis-undecaprenyl diphospho-N-acetyl-alpha-D-muramoyl-L-alanyl-D-glutamyl-meso-2,6-diaminopimeloyl-D-alanyl-D-alanine + UMP [RHEA:28386]
  Cofactors: Mg(2+)
  Location: Cell inner membrane; Multi-pass membrane protein
  Evidence for the pathway: by sequence model
Member: UDP-N-acetylglucosamine 1-carboxyvinyltransferase, gene murA (CPn_0571), UniProt Q9Z7Y2, EC 2.5.1.7
  phosphoenolpyruvate + UDP-N-acetyl-alpha-D-glucosamine = UDP-N-acetyl-3-O-(1-carboxyvinyl)-alpha-D-glucosamine + phosphate [RHEA:18681]
  Location: Cytoplasm
  Function: Cell wall formation. Adds enolpyruvyl to UDP-N-acetylglucosamine.
  Evidence for the pathway: by sequence model
Member: UDP-N-acetylenolpyruvoylglucosamine reductase, gene murB (CPn_0988), UniProt Q9Z6S1, EC 1.3.1.98
  UDP-N-acetyl-alpha-D-muramate + NADP(+) = UDP-N-acetyl-3-O-(1-carboxyvinyl)-alpha-D-glucosamine + NADPH + H(+) [RHEA:12248]
  Cofactors: FAD
  Location: Cytoplasm
Member: Bifunctional enzyme MurC/Ddl, gene murC/ddl (CPn_0905), UniProt Q9Z701, EC 6.3.2.8, 6.3.2.4
  UDP-N-acetyl-alpha-D-muramate + L-alanine + ATP = UDP-N-acetyl-alpha-D-muramoyl-L-alanine + ADP + phosphate + H(+) [RHEA:23372]
  2 D-alanine + ATP = D-alanyl-D-alanine + ADP + phosphate + H(+) [RHEA:11224]
  Cofactors: Mg(2+), Mn(2+)
  Location: Cytoplasm
Member: UDP-N-acetylmuramoylalanine--D-glutamate ligase, gene murD (CPn_0901), UniProt Q9Z705, EC 6.3.2.9
  UDP-N-acetyl-alpha-D-muramoyl-L-alanine + D-glutamate + ATP = UDP-N-acetyl-alpha-D-muramoyl-L-alanyl-D-glutamate + ADP + phosphate + H(+) [RHEA:16429]
  Location: Cytoplasm
  Evidence for the pathway: by sequence model
Member: UDP-N-acetylmuramoyl-L-alanyl-D-glutamate--2,6-diaminopimelate ligase, gene murE (CPn_0418), UniProt Q9Z8C5, EC 6.3.2.13
  UDP-N-acetyl-alpha-D-muramoyl-L-alanyl-D-glutamate + meso-2,6-diaminopimelate + ATP = UDP-N-acetyl-alpha-D-muramoyl-L-alanyl-gamma-D-glutamyl-meso-2,6-diaminopimelate + ADP + phosphate + H(+) [RHEA:23676]
  Cofactors: Mg(2+)
  Location: Cytoplasm
  Function: Catalyzes the addition of meso-diaminopimelic acid to the nucleotide precursor UDP-N-acetylmuramoyl-L-alanyl-D-glutamate (UMAG) in the biosynthesis of bacterial cell-wall peptidoglycan.
  Evidence for the pathway: by sequence model
Member: UDP-N-acetylglucosamine--N-acetylmuramyl-(pentapeptide) pyrophosphoryl-undecaprenol N-acetylglucosamine transferase, gene murG (CPn_0904), UniProt Q9Z702, EC 2.4.1.227
  di-trans,octa-cis-undecaprenyl diphospho-N-acetyl-alpha-D-muramoyl-L-alanyl-D-glutamyl-meso-2,6-diaminopimeloyl-D-alanyl-D-alanine + UDP-N-acetyl-alpha-D-glucosamine = di-trans,octa-cis-undecaprenyl diphospho-[N-acetyl-alpha-D-glucosaminyl-(1->4)]-N-acetyl-alpha-D-muramoyl-L-alanyl-D-glutamyl-meso-2,6-diaminopimeloyl-D-alanyl-D-alanine + UDP + H(+) [RHEA:31227]
  Location: Cell inner membrane; Peripheral membrane protein; Cytoplasmic side
  Function: Cell wall formation. Catalyzes the transfer of a GlcNAc subunit on undecaprenyl-pyrophosphoryl-MurNAc-pentapeptide (lipid intermediate I) to form undecaprenyl-pyrophosphoryl-MurNAc-(pentapeptide)GlcNAc (lipid intermediate II).
  Evidence for the pathway: by sequence model
Member: Probable lipid II flippase MurJ, gene murJ (CPn_0730), UniProt Q9Z7H5
  Location: Cell inner membrane; Multi-pass membrane protein
  Function: Involved in peptidoglycan biosynthesis. Transports lipid-linked peptidoglycan precursors from the inner to the outer leaflet of the cytoplasmic membrane.
  Evidence for the pathway: by similarity
